Gluc-Glycosyl-Hydroxymethylcytosine-DNAs (cpd27162) in ModelSEED biochemistry

formula C22H33N3O21P2R2, charge -2; SMILES *OP(=O)([O-])OC[C@H]1O[C@@H](n2cc(CO[C@@H]3O[C@H](CO)[C@@H](O[C@@H]4O[C@H](CO)[C@@H](O)[C@H](O)[C@H]4O)[C@H](O)[C@H]3O)c(N)nc2=O)C[C@@H]1OP(=O)([O-])O*

Synonyms: a DNA containing beta-D-glucosyl-beta-D-glucosyl-hydroxymethylcytosine; a beta-D-glucosyl-(1->4)-beta-D-glucosyl-hydroxymethylcytosine in DNA

MetaCyc Gluc-Glycosyl-Hydroxymethylcytosine-DNAs

Formed in:
- Glycosylated-Hydroxymethylcytosine-DNAs + UDP-GLUCOSE <=> UDP + Gluc-Glycosyl-Hydroxymethylcytosine-DNAs (rxn17592, EC 2.4.1.28)
- UDP-glucose + Beta-Glycosylated-Hydroxymethylated-DNAs <=> UDP + H+ + Gluc-Glycosyl-Hydroxymethylcytosine-DNAs (rxn45520, EC 2.4.1.28)